Reaction: (Z)-1-(L-cysteinylglycin-S-yl)-N-hydroxy-2-(1H-indol-3-yl)ethan-1-imine + L-glutamate = (Z)-1-(glutathion-S-yl)-N-hydroxy-2-(1H-indol-3-yl)ethan-1-imine + H2O
Mass and charge balanced.
Compounds:
- (Z)-1-(L-cysteinylglycin-S-yl)-N-hydroxy-2-(1H-indol-3-yl)ethan-1-imine (MNXM1365501; metacycM:CPD-12388), C15H18N4O4S, charge 0, SMILES [NH3+][C@@H](CS/C(CC1=CNC2=C1C=CC=C2)=N\O)C(=O)NCC(=O)[O-]
- L-glutamate (MNXM741173; chebi:29985), C5H8NO4, charge -1, SMILES [NH3+][C@@H](CCC(=O)[O-])C(=O)[O-]
- (Z)-1-(glutathion-S-yl)-N-hydroxy-2-(1H-indol-3-yl)ethan-1-imine (MNXM1365503; metacycM:CPD-12387), C20H24N5O7S, charge -1, SMILES [NH3+][C@@H](CCC(=O)N[C@@H](CS/C(CC1=CNC2=C1C=CC=C2)=N\O)C(=O)NCC(=O)[O-])C(=O)[O-]
- H2O (WATER; mnx:WATER), H2O, charge 0, SMILES [H]O[H]

The same reaction in each source database:
- MetaCyc: (Z)-1-(glutathion-S-yl)-N-hydroxy-2-(1H-indol-3-yl)ethan-1-imine + H2O => (Z)-1-(L-cysteinylglycin-S-yl)-N-hydroxy-2-(1H-indol-3-yl)ethan-1-imine + L-glutamate
- ModelSEED: H2O + indole-3-acetohydroximoyl-glutathione = L-Glutamate + indole-3-acetohydroximoyl-cysteinylglycine

Names: RXN-11429.c; glucosinolate gamma-glutamyl hydrolase
EC numbers: 3.4.19.16 (glucosinolate gamma-glutamyl hydrolase)
Source identifiers: MetaCyc RXN-11429, ModelSEED rxn21818
MetaNetX MNXR196618
